Curated chemical-gene interactions, Comparative Toxicogenomics Database
Organism: Bos taurus

The compound results in decreased activity of protein:
- SPHK1 (PMID 17065523)

Compound: N,N-dimethylsphingosine (MeSH C061800)
